sparfosic acid
Rattus norvegicus, Comparative Toxicogenomics Database, MeSH C013195

Sparfosic acid results in increased mutagenesis of gene:
- Cad (PMID 8548770)

Sparfosic acid results in increased expression of mRNA:
- Cdkn1a (PMID 8548770)

Interactions in context:
- CAD gene mutant form results in decreased susceptibility to sparfosic acid (PMID 8548770)
- CCND1 protein promotes the reaction [sparfosic acid results in increased mutagenesis of CAD gene] (PMID 8548770)
- [CCND1 protein results in increased mutagenesis of CAD gene] which results in decreased susceptibility to sparfosic acid (PMID 8548770)
- sparfosic acid results in increased expression of and affects the localization of TP53 protein (PMID 8548770)

Effects on cell and tissue processes:
- CCND1 protein inhibits the reaction [sparfosic acid results in decreased DNA synthesis involved in DNA replication], in Liver, Epithelial Cells, Cell Line (PMID 8548770)
- sparfosic acid results in decreased DNA synthesis involved in DNA replication, in Liver, Epithelial Cells, Cell Line (PMID 8548770)
- CCND1 protein promotes the reaction [sparfosic acid results in decreased positive regulation of cell population proliferation], in Liver, Epithelial Cells, Cell Line (PMID 8548770)
- sparfosic acid results in decreased positive regulation of cell population proliferation, in Liver, Epithelial Cells, Cell Line (PMID 8548770)
- CCND1 protein inhibits the reaction [sparfosic acid results in decreased positive regulation of G1/S transition of mitotic cell cycle], in Liver, Epithelial Cells, Cell Line (PMID 8548770)
- sparfosic acid results in decreased positive regulation of G1/S transition of mitotic cell cycle, in Liver, Epithelial Cells, Cell Line (PMID 8548770)
